MNXR121553: type 1 galactoside alpha-(1,2)-fucosyltransferase

Reaction: GDP + a Lewis b epitope = GDP-beta-L-fucose + a beta-D-galactosyl-(1->3)-[alpha-L-fucosyl-(1->4)]-N-acetyl-beta-D-glucosaminyl derivative
Not balanced or not checked.
EC numbers: 2.4.1.69 (type 1 galactoside alpha-(1,2)-fucosyltransferase)

The same reaction in each source database:
- MetaCyc RXN-18264: GDP-beta-L-fucose + a Lewis a epitope => a Lewis b epitope + GDP + H+
- ModelSEED rxn46953: 1,3-beta-D-Galactosyl-(alpha-1,4-L-fucosyl)-N-acetyl-D-glucosaminyl- R + GDP-beta-L-fucose = GDP + Antigen-Leb
